Cyclic 2,3-diphosphoglycerate biosynthesis in Methanococcus vannielii (strain ATCC 35089 / DSM 1224 / JCM 13029 / OCM 148 / SB)

Class: Thermoadapter biosynthesis

Sub-pathway: cyclic 2,3-diphosphoglycerate from 2-phospho-D-glycerate
Step 1 of 2: 2-phosphoglycerate kinase, gene pgk2 (Mevan_0742), UniProt A6UQ76, EC 2.7.2.16
  (2R)-2-phosphoglycerate + ATP = (2R)-2,3-bisphosphoglycerate + ADP + H(+) [RHEA:42408]
  Cofactors: a divalent metal cation
  Evidence for the pathway: by sequence model
